VPREB3: pathway-derived functional interactions
Reactome functional interaction network. Organism: Homo sapiens.

VPREB3 is functionally linked, without direction, to [same complex, shared input] IGHM, IGHV, IGHV1-2, IGHV1-46, IGHV1-69, IGHV2-5, IGHV2-70, IGHV3-11, IGHV3-13, IGHV3-23, IGHV3-30, IGHV3-33, IGHV3-48, IGHV3-53, IGHV3-7, IGHV3-9, IGHV4-34, IGHV4-39, IGHV4-59, IGHV7-81.
VPREB3 is functionally linked, without direction, to [same complex] IGLL1.